bombesin (7-14)
Homo sapiens, Comparative Toxicogenomics Database, MeSH C118536

Interactions in context:
- [2-(3-(1,3-dicarboxypropyl)ureido)pentanedioic acid binds to Aminocaproic Acid binds to 1-(1,3-carboxypropyl)-4,7-carboxymethyl-1,4,7-triazacyclononane binds to Valerates binds to bombesin (7-14) binds to Copper] inhibits the reaction [isospaglumic acid binds to FOLH1 protein] (PMID 24508213)
- [2-(3-(1,3-dicarboxypropyl)ureido)pentanedioic acid binds to Aminocaproic Acid binds to 1-(1,3-carboxypropyl)-4,7-carboxymethyl-1,4,7-triazacyclononane binds to Valerates binds to bombesin (7-14) binds to Copper] inhibits the reaction [bombesin, Tyr(4)- binds to GRPR protein] (PMID 24508213)
